Remoxipride (USAN)
KEGG drug D02682

## Properties
Formula: C16H23BrN2O3
Exact mass: 370.0892
Mol weight: 371.27

## Efficacy
Antipsychotic, Dopamine D2 receptor antagonist

## Targets
DRD2

## Pathways of the targets
Neuroactive ligand-receptor interaction (hsa04080)
Gap junction (hsa04540)

## Interactions
Drug interaction

## Class
Neuropsychiatric agent
DG01478  Dopamine antagonist
DG01474  Dopamine D2-receptor antagonist
DG03200  Antipsychotic agent
DG01941  Benzamide antipsychotic

## Classification
Anatomical Therapeutic Chemical (ATC) classification > N NERVOUS SYSTEM > N05 PSYCHOLEPTICS > N05A ANTIPSYCHOTICS > N05AL Benzamides > N05AL04 Remoxipride
Drug groups > Neuropsychiatric agent > DG01478  Dopamine antagonist > DG01474  Dopamine D2-receptor antagonist > DG00902  Remoxipride
Drug groups > Neuropsychiatric agent > DG03200  Antipsychotic agent > DG01941  Benzamide antipsychotic > DG00902  Remoxipride
Target-based classification of drugs > G Protein-coupled receptors > Rhodopsin family > Dopamine > DRD2

## Comment
Benzamide derivative
ATC code: N05AL04
Chemical structure group: DG00902

## Cross-references
CAS: 80125-14-0
PubChem: 17396851
LigandBox: D02682
NIKKAJI: J138.394I
